# SNRNP70+SNRPA+SNRPB+SNRPC+SNRPD1+SNRPD2+SNRPD3+SNRPE+SNRPF+SNRPG
Organism: Homo sapiens
Identifier: complex of P08621_P09012_P09234_P14678_P62304_P62306_P62308_P62314_P62316_P62318

Regulation collected from pathway and interaction resources:
1. SNUPN (Snurportin-1) activates SNRNP70+SNRPA+SNRPB+SNRPC+SNRPD1+SNRPD2+SNRPD3+SNRPE+SNRPF+SNRPG [SIGNOR; PMID 9670026]

Intercellular roles and location: intracellular